AMP biosynthesis via de novo pathway in Legionella pneumophila (strain Paris)

Class: Purine metabolism

Sub-pathway: AMP from IMP
Step 1 of 2: Adenylosuccinate synthetase, gene purA (lpp0550), UniProt Q5X7Q5, EC 6.3.4.4
  IMP + L-aspartate + GTP = N(6)-(1,2-dicarboxyethyl)-AMP + GDP + phosphate + 2 H(+) [RHEA:15753]
  Cofactors: Mg(2+)
  Location: Cytoplasm
  Function: Plays an important role in the de novo pathway of purine nucleotide biosynthesis. Catalyzes the first committed step in the biosynthesis of AMP from IMP.
  Evidence for the pathway: by sequence model
